EC 3.1.3.37: sedoheptulose-bisphosphatase (BRENDA) (part 1 of 3)
Reaction: sedoheptulose 1,7-bisphosphate + H2O = sedoheptulose 7-phosphate + phosphate
Class: Hydrolases > Acting on ester bonds > Phosphoric-monoester hydrolases
Synonyms: More, SBPase, phosphatase, sedoheptulose di-, sedoheptulose 1,7-diphosphate phosphatase, sedoheptulose 1,7-diphosphatase, sedoheptulose diphosphatase, sedoheptulose bisphosphatase, sedoheptulose 1,7-bisphosphatase, SedP2-ase, fructose -1,6-/sedoheptulose-1,7-bisphosphatase, SED(1,7)P2ASE, Sedoheptulose-bisphosphatase, sedoheptulose-1,7-bisphosphatase, seduheptulose bisphosphatase, FBPase/SBPase, fructose-1,6-biphosphatase/sedoheptulose-1,7-biphosphatase, sedoheptulose-1-7 bisphosphatase, GlpXp, fructose-1,6-/sedoheptulose-1,7-bisphoshatase, FBP/SBPase, fructose-1,6/sedoheptulose-1,7-bisphosphatase, fructose-1,6-/sedoheptulose-1,7-bisphosphatase, bifunctional fructose-1,6-bisphosphatase/sedoheptulose-1,7-bisphosphatase, BiBPase, SYNPCC7002_A1301, tll1276, dual-function fructose-1,6/sedoheptulose-1,7-bisphosphatase, ore, SBPase3, At3g55800, SebP1, Os04g0234600
KEGG pathways: Biosynthesis of secondary metabolites; Carbon fixation in photosynthetic organisms; Fructose and mannose metabolism; Glycolysis / Gluconeogenesis; Methane metabolism; Microbial metabolism in diverse environments; Pentose phosphate pathway
MetaCyc pathways: Calvin-Benson-Bassham cycle; formaldehyde assimilation III (dihydroxyacetone cycle); gluconeogenesis I; gluconeogenesis III; glucose and glucose-1-phosphate degradation; glycolysis I (from glucose 6-phosphate); glycolysis II (from fructose 6-phosphate); sucrose biosynthesis I (from photosynthesis)
BRENDA pathways: glycolysis; pentose phosphate pathway; photosynthesis

Protein:
- Saccharomyces cerevisiae, Cyberlindnera jadinii, Triticum aestivum, Spinacia oleracea, Pisum sativum, Zea mays, Chlamydomonas reinhardtii, Arabidopsis thaliana, Cupriavidus necator, Cupriavidus necator H16 / ATCC 23440 / NCIB 10442 / S-10-1, Chlamydomonas sp. W80, Nicotiana tabacum, Oryza sativa, Phaeodactylum tricornutum, Thalassiosira pseudonana, Bacillus methanolicus [Racker 1962, Pontremoli 1975, Woodrow 1982a, Traniello 1971, Cadet 1987, Cadet 1988a, Cadet 1988b, Woodrow 1984, Marques 1987, Anderson 1974, Schurmann 1975, Woodrow 1983, Woodrow 1982b, Wolosiuk 1982, Charles 1980, Breazeale 1978, Buchanan 1976, Laing 1981, Nishizawa 1981, Wirtz 1982, Ashton 1998, Hahn 1998, Queiroz-Claret 1992, Schimkat 1990, Dunford 1998a]
- further papers [Willingham 1994, Raines 1992, Dunford 1998b, Yoo 1995, Tamoi 2005, Tamoi 2006, Lefebvre 2005, Feng 2007b, Gruber 2009, Mano 2009, Rosenthal 2011, Stolzenberger 2013]
- cultivar Samsun; Nicotiana tabacum [Lawson 2006, Lawson 2008]
- overexpression in Nicotiana tabacum; Spinacia oleracea [Seuter 2002]
- strain PCC 6803; Synechocystis sp. [Yan 2008]
- strain PCC 7942, FBPase-I, isoform with enzymic activity; Synechococcus sp. [Nakamura 2001]
- strain PCC 7942, bifunctional fructose-1,6/seduheptulose-1,7-bisphosphatase; Synechococcus sp. [Miyagawa 2001]
- strain PCC7942; Synechococcus sp., Synechococcus sp. PCC 7942 [Yabuta 2008]
- subspecies Oryza sativa indica, cultivar 9311; Oryza sativa [Feng 2007a]
- var. Little Marvel; Pisum sativum [Anderson 2005]
- variant Little Marvel; Pisum sativum [Anderson 2008]
- wild type and antisense transgenic plants; Nicotiana tabacum [Olcer 2001]
- A8DUA7; Morus alba [Ji 2009]
- At3g55800 (P46283); Arabidopsis thaliana [Simkin 2017]
- CSBP (P46284); Chlamydomonas reinhardtii, Chlamydomonas reinhardtii UTEX 89 [Fang 2012]
- Os04g0234600 (B9F813); Oryza sativa Japonica Group [Suzuki 2018]
- SBPase (A8IRK4); Chlamydomonas reinhardtii, Chlamydomonas reinhardtii CC-503 [Vira 2016]
- SBPase (C4PAW8) (gene CsSBP); Cucumis sativus, Cucumis sativus Jinyou 3 [Wang 2011]
- SBPase (C5IU71); Solanum lycopersicum [Ding 2018, Ding 2016]
- slr2094 (P73922); Synechocystis sp. [Tu 2013, Feng 2014, Sun 2014, Sun 2012]
- SYNPCC7002_A1301 (B1XLK5) (bifunctional D-fructose 1,6-bisphosphatase class 2/sedoheptulose 1,7-bisphosphatase, EC 3.1.3.11 and EC 3.1.3.37, respectively); Synechococcus sp. [De Porcellinis 2018]
- SYNPCC7002_A1301 (B1XLK5) (i.e. Synechocystis sp. PCC 7002); Synechococcus sp. PCC 7002, Synechococcus sp. PCC 7002 ATCC 27264, Synechococcus sp. PCC 7002 PR-6 [De Porcellinis 2018]
- Synpcc7942_0505 (Q31QY2) (bifunctional D-fructose 1,6-bisphosphatase class 2/sedoheptulose 1,7-bisphosphatase, EC 3.1.3.11 and EC 3.1.3.37, respectively); Synechococcus elongatus, Synechococcus elongatus PCC 7942 [Ogawa 2015]
- tll1276 (Q8DJE9) (tll1276 (Q8DJE9): bifunctional D-fructose 1,6-bisphosphatase class 2/sedoheptulose 1,7-bisphosphatase, EC 3.1.3.11 and EC 3.1.3.37, respectively); Thermosynechococcus vestitus [Cotton 2015]

Natural substrates and products:
- Calvin cycle enzyme; Spinacia oleracea, Chlamydomonas reinhardtii, Triticum aestivum, Cupriavidus necator, Cupriavidus necator H16 / ATCC 23440 / NCIB 10442 / S-10-1 [Queiroz-Claret 1992, Dunford 1998a, Yoo 1995]
- a dual-function fructose-1,6/sedoheptulose-1,7-bisphosphatase (FBP/SBPase) exhibiting activity of EC 3.1.3.37, sedoheptulose 1,7-diphosphatase, and 3.1.3.11, fructose 1,6-bisphosphatase; Thermosynechococcus vestitus [Cotton 2015]
- chloroplasts have the ability to inactivate the three Calvin cycle enzymes, fructose 1,6-diphosphatase, sedoheptulose 1,7-diphosphatase and ribulose 5-phosphate kinase, virtually completely in the dark phase by a combined effect of changes of the reductive state of the electron-transport carrier on all three enzymes, changes of stromal Mg2+ and and pH on fructose 1,6-bisphosphatase and sedoheptulose 1,7-bisphosphatase and changes of stromal ATP/ADP ratios on ribulose 5-phosphate kinase; Spinacia oleracea [Laing 1981]
- enzyme has a key role in regulating the photosynthetic Calvin cycle; Triticum aestivum [Dunford 1998b]
- involved in photosynthetic carbon fixation; Chlamydomonas reinhardtii, Triticum aestivum, Spinacia oleracea [Dunford 1998a]
- one of several enzymes of the reductive pentose phosphate pathway; Triticum aestivum [Woodrow 1982a]
- regulatory enzyme whose activity in chloroplasts is controlled via ferredoxin by light; Spinacia oleracea [Schurmann 1975]
- the enzyme is interconverted from an inactive to an active form when a plant is illuminated; Pisum sativum [Wirtz 1982]
- the enzyme is involved in the reductive pentose phosphate cycle. Light activation of the enzyme in intact seedlings; Pisum sativum [Anderson 1974]
- the enzyme of the pentose-phosphate pathway is encoded by a light-regulated gene; Chlamydomonas reinhardtii [Hahn 1998]
- under conditions that are likely to obtain in the stroma in the dark, the model predicts that approximately 99.1% of the enzyme will be in the inactive oxidized forms. Such inactivation is important since it will prevent the reductive pentose phosphate pathway from operating in darkness; Triticum aestivum [Woodrow 1984]
- sedoheptulose 1,7-bisphosphate + H2O -> sedoheptulose 7-phosphate + phosphate; Cucumis sativus, Cucumis sativus Jinyou 3, Synechocystis sp., Bacillus methanolicus, Chlamydomonas reinhardtii, Chlamydomonas reinhardtii UTEX 89, Thermosynechococcus vestitus, Synechococcus sp. PCC 7002, Synechococcus sp. PCC 7002 ATCC 27264, Synechococcus sp. PCC 7002 PR-6 [Wang 2011, Tu 2013, Feng 2014, Stolzenberger 2013, Sun 2014, Fang 2012, Sun 2012, Cotton 2015, De Porcellinis 2018]
- sedoheptulose 1,7-bisphosphate + H2O -> sedoheptulose 7-phosphate + phosphate (some enzymes involved in the fixation of CO2, i.e. glyceraldehyde 3-dehydrogenase, triose phosphate isomerase, aldolase, and seduheptulose bisphosphatase, are co-localized in the chloroplast stroma for direct transfer of substrate/products from one enzyme to another, while the fructose bisphosphatase is not co-localized, overview); Pisum sativum [Anderson 2005]
- sedoheptulose 1,7-bisphosphate + H2O => sedoheptulose 7-phosphate + phosphate (the enzyme is involved in the generation of CO2-acceptor ribulose 1,5-bisphosphate in the Calvin cycle); Arabidopsis thaliana, Chlamydomonas sp. W80 [Tamoi 2005]
- sedoheptulose 1,7-bisphosphate + H2O => sedoheptulose 7-phosphate + phosphate (the enzyme is involved photosynthetic CO2 fixation); Nicotiana tabacum, Arabidopsis thaliana [Tamoi 2006, Lefebvre 2005]
- sedoheptulose 1,7-bisphosphate + H2O => sedoheptulose 7-phosphate + phosphate (the enzyme is involved photosynthetic CO2 fixation via generation of CO2-acceptor ribulose 1,5-bisphosphate in the Calvin cycle); Chlamydomonas sp. W80 [Tamoi 2006]

Substrates and products:
- appearance of sedoheptulose 1,7-diphosphatase activity on conversion of chloroplast fructose 1,6-diphosphatase from dimeric form to monomeric enzyme form; Spinacia oleracea [Buchanan 1976]
- D-fructose 6-phosphate + H2O -> D-fructose + phosphate (15% of the activity with sedoheptulose 1,7-diphosphate); Spinacia oleracea [Breazeale 1978]
- fructose 1,6-bisphosphate + H2O -> phosphate + ?; Spinacia oleracea, Cupriavidus necator, Cupriavidus necator H16 / ATCC 23440 / NCIB 10442 / S-10-1 [Cadet 1988a, Yoo 1995]
- fructose 1,6-bisphosphate + H2O -> phosphate + ? (22% of the activity with sedoheptulose 1,7-diphosphate); Spinacia oleracea [Breazeale 1978]
- fructose 1,6-bisphosphate + H2O -> phosphate + ? (about 20-25% of the activity obtained with seduheptulose 1,7-bisphosphate); Spinacia oleracea [Seuter 2002]
- Fructose 1-phosphate + H2O -> Fructose + phosphate (11% of the activity with sedoheptulose 1,7-diphosphate); Spinacia oleracea [Breazeale 1978]
- glucose 1,6-diphosphate + H2O -> phosphate + ? (11% of the activity with sedoheptulose 1,7-diphosphate); Spinacia oleracea [Breazeale 1978]
- glucose 1-phosphate + H2O -> glucose + phosphate (5.5% of the activity with sedoheptulose 1,7-diphosphate); Spinacia oleracea [Breazeale 1978]
- ribulose 1,5-diphosphate + H2O -> phosphate + ? (5.5% of the activity with sedoheptulose 1,7-diphosphate); Spinacia oleracea [Breazeale 1978]
- sedoheptulose 1,7-bisphosphate + H2O -> sedoheptulose 7-phosphate + phosphate; Saccharomyces cerevisiae, Cyberlindnera jadinii, Triticum aestivum, Spinacia oleracea, Pisum sativum, Chlamydomonas reinhardtii, Arabidopsis thaliana, Cupriavidus necator, Cupriavidus necator H16 / ATCC 23440 / NCIB 10442 / S-10-1, Oryza sativa, Nicotiana tabacum, Synechococcus sp., Synechococcus sp. PCC 7942, Synechocystis sp. [Racker 1962, Pontremoli 1975, Woodrow 1982a, Traniello 1971, Cadet 1987, Cadet 1988a, Cadet 1988b, Woodrow 1984, Marques 1987, Anderson 1974, Schurmann 1975, Woodrow 1983, Woodrow 1982b, Wolosiuk 1982, Charles 1980, Breazeale 1978, Buchanan 1976, Laing 1981, Wirtz 1982, Ashton 1998, Hahn 1998, Queiroz-Claret 1992, Schimkat 1990, Dunford 1998a, Willingham 1994]
- sedoheptulose 1,7-bisphosphate + H2O -> sedoheptulose 7-phosphate + phosphate; further papers [Raines 1992, Dunford 1998b, Yoo 1995, Seuter 2002, Anderson 2005, Feng 2007a, Lawson 2006, Feng 2007b, Yabuta 2008, Yan 2008, Lawson 2008]
- sedoheptulose 1,7-bisphosphate + H2O -> sedoheptulose 7-phosphate + phosphate (specific for); Zea mays [Nishizawa 1981]
- sedoheptulose 1,7-bisphosphate + H2O => sedoheptulose 7-phosphate + phosphate; Arabidopsis thaliana, Chlamydomonas sp. W80, Nicotiana tabacum, Phaeodactylum tricornutum, Thalassiosira pseudonana [Tamoi 2005, Tamoi 2006, Lefebvre 2005, Gruber 2009]

Metals and ions:
- no requirement for divalent cation; Cyberlindnera jadinii [Traniello 1971]
- Ca2+ (activation); Spinacia oleracea [Seuter 2002]
- Mg2+ (5 mM required for maximal activity); Spinacia oleracea [Schurmann 1975]
- Mg2+ (no activation in absence of a dithiol reductant); Zea mays [Nishizawa 1981]
- Mg2+ (required); Triticum aestivum, Spinacia oleracea, Zea mays, Arabidopsis thaliana, Chlamydomonas sp. W80 [Woodrow 1982a, Woodrow 1982b, Breazeale 1978, Nishizawa 1981, Tamoi 2005]
- Mg2+ (required, optimal at 15 mM); Spinacia oleracea [Seuter 2002]
- Mg2+ no requirement; Saccharomyces cerevisiae [Racker 1962]
- Mn2+ (can partially replace Mg2+ in activation); Spinacia oleracea [Breazeale 1978]

Activators (+):
- location of the redox-active cysteines in chloroplast sedoheptulose-1,7-bisphosphatase indicates that its allosteric regulation is similar but not identical to that of fructose 1,6-bisphosphatase; Chlamydomonas reinhardtii, Triticum aestivum, Spinacia oleracea [Dunford 1998a]
- there is a strong positive correlation between in vivo and in vitro SBPase activity in high light and moderate or high CO2 but not when light or CO2 fluxes are low; Nicotiana tabacum [Lawson 2008]
- 2-mercaptoethanol (activates); Triticum aestivum [Woodrow 1982a]
- Dithiol (absolute requirement for a dithiol at pH values below pH 7.7, i.e. reduced thioredoxin f or dithiothreitol); Zea mays [Nishizawa 1981]
- dithiothreitol (activates); Triticum aestivum, Spinacia oleracea [Woodrow 1982a, Cadet 1988b, Breazeale 1978, Queiroz-Claret 1992]
- dithiothreitol (activation); Spinacia oleracea [Seuter 2002]
- dithiothreitol (activation is strongly impaired by incubating oxidized enzyme in the presence of Fe2+ before addition of dithiothreitol); Spinacia oleracea [Queiroz-Claret 1992]
- EDTA (increases activity); Cyberlindnera jadinii [Pontremoli 1975]
- NaCl (small increase of activity at 50 mM NaCl); Oryza sativa [Feng 2007a]
- reduced ferredoxin (activates); Spinacia oleracea [Breazeale 1978]
- reduced ferredoxin (activates in presence of Ca2+ or Mn2+); Spinacia oleracea [Wolosiuk 1982]
- reduced ferredoxin (required); Spinacia oleracea [Schurmann 1975]
- reduced thioredoxin Fb (activates); Spinacia oleracea [Cadet 1987, Cadet 1988b]
- Reducing agent (required); Triticum aestivum [Woodrow 1982b]
- Reducing agent (required by native enzyme and recombinant enzyme); Triticum aestivum [Dunford 1998b]
- sedoheptulose 1,7-bisphosphate (activation); Spinacia oleracea [Seuter 2002]
- Thioredoxin f (activates); Zea mays [Nishizawa 1981]

Inhibitors (-):
- location of the redox-active cysteines in chloroplast sedoheptulose-1,7-bisphosphatase indicates that its allosteric regulation is similar but not identical to that of fructose 1,6-bisphosphatase; Chlamydomonas reinhardtii, Spinacia oleracea, Triticum aestivum [Dunford 1998a]
- no substrate inhibition up to 2 mM; Triticum aestivum [Woodrow 1982a]
- 2-[2-(4-amino-1,2,5-oxadiazol-3-yl)-1H-indol-1-yl]-N'-[(E)-(4-methylphenyl)methylidene]acetohydrazide; Synechocystis sp. [Sun 2014]
- 2-[2-(4-amino-1,2,5-oxadiazol-3-yl)-1H-indol-1-yl]-N'-[(E)-(5-hydroxy-2-methylphenyl)methylidene]acetohydrazide; Synechocystis sp. [Sun 2014]
- 2-[2-(4-amino-1,2,5-oxadiazol-3-yl)-1H-indol-1-yl]-N-(2,3-dihydro-1H-inden-5-yl)acetamide; Synechocystis sp. [Sun 2014]
- 2-[2-(4-amino-1,2,5-oxadiazol-3-yl)-1H-indol-1-yl]-N-(2,6-dimethylphenyl)acetamide; Synechocystis sp. [Sun 2014]
- 2-[2-(4-amino-1,2,5-oxadiazol-3-yl)-1H-indol-1-yl]-N-(3-fluoro-4-methylphenyl)acetamide; Synechocystis sp. [Sun 2014]
- 2-[2-(4-amino-1,2,5-oxadiazol-3-yl)-1H-indol-1-yl]-N-(3-oxo-1,3-dihydro-2-benzofuran-5-yl)acetamide; Synechocystis sp. [Sun 2014]
- 2-hydroxy-N'-((6-methyl-4-oxo-4H-chromen-3-yl)methylene)benzohydrazide; Synechocystis sp. [Tu 2013]
- 2-methyl-N'-((6-methyl-4-oxo-4H-chromen-3-yl)methylene)benzohydrazide; Synechocystis sp. [Tu 2013]
- 3-bromo-N'-((4-oxo-4H-chromen-3-yl)methylene)benzohydrazide; Synechocystis sp. [Tu 2013]
- 3-bromo-N'-((6-(tert-butyl)-4-oxo-4H-chromen-3-yl)methylene)benzohydrazide; Synechocystis sp. [Tu 2013]
- 3-bromo-N'-((6-bromo-4-oxo-4H-chromen-3-yl)methylene)benzohydrazide; Synechocystis sp. [Tu 2013]
- 3-bromo-N'-((6-chloro-4-oxo-4H-chromen-3-yl)methylene)benzohydrazide; Synechocystis sp. [Tu 2013]
- 3-bromo-N'-((6-ethyl-4-oxo-4H-chromen-3-yl)methylene)benzohydrazide; Synechocystis sp. [Tu 2013]
- 3-bromo-N'-((6-fluoro-4-oxo-4H-chromen-3-yl)methylene)benzohydrazide; Synechocystis sp. [Tu 2013]
- 3-bromo-N'-((6-hydroxy-4-oxo-4H-chromen-3-yl)methylene)benzohydrazide; Synechocystis sp. [Tu 2013]
- 3-bromo-N'-((6-isopropyl-4-oxo-4H-chromen-3-yl)methylene)benzohydrazide; Synechocystis sp. [Tu 2013]
- 3-bromo-N'-((6-methyl-4-oxo-4H-chromen-3-yl)methylene)benzohydrazide; Synechocystis sp. [Tu 2013]
- 3-bromo-N'-((6-nitro-4-oxo-4H-chromen-3-yl)methylene)benzohydrazide; Synechocystis sp. [Tu 2013]
- 3-hydroxy-N'-((4-oxo-4H-chromen-3-yl)methylene)benzohydrazide; Synechocystis sp. [Tu 2013]
- 3-methyl-N'-((4-oxo-4H-chromen-3-yl)methylene)benzohydrazide; Synechocystis sp. [Tu 2013]
- 3-nitro-N'-((4-oxo-4H-chromen-3-yl)methylene)benzohydrazide; Synechocystis sp. [Tu 2013]
- 4-[1-(4-chlorobenzyl)-1H-indol-2-yl]-1,2,5-oxadiazol-3-amine; Synechocystis sp. [Sun 2014]
- 4-bromo-N'-((6-bromo-4-oxo-4H-chromen-3-yl)methylene)benzohydrazide; Synechocystis sp. [Tu 2013]
- acrolein (treatment of intact chloroplast); Spinacia oleracea [Mano 2009]
- AMP; Cyberlindnera jadinii [Traniello 1971]
- AMP (a regulatory inhibitor, AMP-binding loop structure analysis); Thermosynechococcus vestitus [Cotton 2015]
- Ca2+; Spinacia oleracea [Wolosiuk 1982]
- Ca2+ (0.7 mM, 50% inhibition); Triticum aestivum [Woodrow 1982a]
- Ca2+ (2 mM, at pH 8.0, 83% inhibition of the thiol-treated enzyme, at pH 7.5 91% inhibition and at pH 7.0 complete inhibition); Spinacia oleracea [Charles 1980]
- Cu2+ 0.1 mM, 30% inhibition; Saccharomyces cerevisiae [Racker 1962]
- dehydroascorbate; Zea mays [Nishizawa 1981]
- fructose 1,6-diphosphate (at high concentrations); Cyberlindnera jadinii [Traniello 1971]
- glycerate (inhibits at physiological concentrations); Spinacia oleracea [Schimkat 1990]
- methyl 4-([[2-(4-amino-1,2,5-oxadiazol-3-yl)-1H-indol-1-yl]acetyl]amino)benzoate; Synechocystis sp. [Sun 2014]
- N'-((4-oxo-4H-chromen-3-yl)methylene)benzohydrazide; Synechocystis sp. [Tu 2013]
- N'-((6-bromo-4-oxo-4H-chromen-3-yl)methylene)-4-(trifluoromethyl)benzohydrazide; Synechocystis sp. [Tu 2013]
- N'-((6-bromo-4-oxo-4H-chromen-3-yl)methylene)-4-fluorobenzohydrazide; Synechocystis sp. [Tu 2013]
- N'-((6-bromo-4-oxo-4H-chromen-3-yl)methylene)-4-hydroxybenzohydrazide; Synechocystis sp. [Tu 2013]
- N'-((6-bromo-4-oxo-4H-chromen-3-yl)methylene)-4-methylbenzohydrazide; Synechocystis sp. [Tu 2013]
- N'-((6-bromo-4-oxo-4H-chromen-3-yl)methylene)-4-nitrobenzohydrazide; Synechocystis sp. [Tu 2013]
- N'-((6-bromo-4-oxo-4H-chromen-3-yl)methylene)benzohydrazide; Synechocystis sp. [Tu 2013]
- N'-((6-methyl-4-oxo-4H-chromen-3-yl)methylene)benzohydrazide; Synechocystis sp. [Tu 2013]
- NaCl (SBPase activity decreases at 100 mM NaCl and above); Oryza sativa [Feng 2007a]
- NaF 0.01 M, 84% inhibition; Saccharomyces cerevisiae [Racker 1962]
- oxidized glutathione; Zea mays [Nishizawa 1981]
- oxidized thioredoxin f (due to the formation of a stable complex between enzyme and thioredoxin); Spinacia oleracea [Cadet 1988b]
- PCMB 0.2 mM, 35% inhibition; Saccharomyces cerevisiae [Racker 1962]
- phosphate; Triticum aestivum [Woodrow 1983]
- phosphate (competitive); Triticum aestivum [Woodrow 1982a]
- Ribulose 1,5-diphosphate (inhibits at physiological concentrations); Spinacia oleracea [Schimkat 1990]
- sedoheptulose-1,7-bisphosphate (competitive); Spinacia oleracea [Cadet 1988a]
- sedoheptulose-1,7-bisphosphate (inhibits at physiological concentrations); Spinacia oleracea [Schimkat 1990]

References:
[Racker 1962] Racker, E. Sedoheptulose-1,7-diphosphatase from yeast (1962), Methods Enzymol., 5, 270-276.
[Pontremoli 1975] Pontremoli, S.; Traniello, S. Fructose-1,6-diphosphatase and sedoheptulose-1,7-diphosphatase from Candida utilis (1975), Methods Enzymol., 42C, 347-353.
[Woodrow 1982a] Woodrow, I.E. Sedoheptulose-1,7-bisphosphatase from wheat chloroplasts (1982), Methods Enzymol., 90, 392-396.
[Traniello 1971] Traniello, S.; Calcagno, M.; Pontremoli, S. Fructose 1,6-diphosphatase and sedoheptulose 1,7-diphosphatase from Candida utilis: purification and properties (1971), Arch. Biochem. Biophys., 146, 603-610.
[Cadet 1987] Cadet, F.; Meunier, J.C.; Ferte, N. Isolation and purification of chloroplastic spinach (Spinacia oleracea) sedoheptulose-1,7-bisphosphatase (1987), Biochem. J., 241, 71-74.
[Cadet 1988a] Cadet, F.; Meunier, J.C. pH and kinetic studies of chloroplast sedoheptulose-1,7-bisphosphatase from spinach (Spinacia oleracea) (1988), Biochem. J., 253, 249-254.
[Cadet 1988b] Cadet, F.; Meunier, J.C. Spinach (Spinacia oleracea) chloroplast sedoheptulose-1,7-bisphosphatase. Activation and deactivation, and immunological relationship to fructose-1,6-bisphosphatase (1988), Biochem. J., 253, 243-248.
[Woodrow 1984] Woodrow, I.E.; Murphy, D.J.; Latzko, E. Regulation of stromal sedoheptulose 1,7-bisphosphatase activity by pH and Mg2+ concentration (1984), J. Biol. Chem., 259, 3791-3795.
[Marques 1987] Marques, I.A.; Ford, D.M.; Muschinek, G.; Anderson, L.E. Photosynthetic carbon metabolism in isolated pea chloroplasts: metabolite levels and enzyme activities (1987), Arch. Biochem. Biophys., 252, 458-466.
[Anderson 1974] Anderson, L.E. Activation of pea leaf chloroplast sedoheptulose 1,7-diphosphate phosphatase by light and dithiothreitol (1974), Biochem. Biophys. Res. Commun., 59, 907-913.
[Schurmann 1975] Schurmann, P.; Buchanan, B.B. Role of ferredoxin in the activation of sedoheptulose diphosphatase in isolated chloroplasts (1975), Biochim. Biophys. Acta, 376, 189-192.
[Woodrow 1983] Woodrow, I.E.; Murphy, D.J.; Walker, D.A. Regulation of photosynthetic carbon metabolism. The effect of inorganic phosphate on stromal sedoheptulose-1,7-bisphosphatase (1983), Eur. J. Biochem., 132, 121-123.
[Woodrow 1982b] Woodrow, I.E.; Walker, D.A. Activation of wheat chloroplast sedoheptulose bisphosphatase: a continuous spectrophotometric assay (1982), Arch. Biochem. Biophys., 216, 416-422.
[Wolosiuk 1982] Wolosiuk, R.A.; Hertig, C.M.; Nishizawa, A.N.; Buchanan, B.B. Enzyme regulation in C4 photosynthesis. Role of Ca2+ in thioredoxin-linked activation of sedoheptulose bisphosphatase from corn leaves (1982), FEBS Lett., 140, 31-35.
[Charles 1980] Charles, S.A.; Halliwell, B. Action of calcium ions on spinach (Spinacia oleracea) chloroplast fructose bisphosphatase and other enzymes of the Calvin cycle (1980), Biochem. J., 188, 775-779.
[Breazeale 1978] Breazeale, V.D.; Buchanan, B.B.; Wolosiuk, R.A. Chloroplast sedoheptulose 1,7-bisphosphatase: evidence for regulation by the ferredoxin/thioredoxin system (1978), Z. Naturforsch. C, 33, 521-528.
[Buchanan 1976] Buchanan, B.B.; Schurmann, P.; Wolosiuk, R.A. Appearance of sedoheptulose 1,7-diphosphatase activity on conversion of chloroplast fructose 1,6-diphosphatase from dimer form to monomer form (1976), Biochem. Biophys. Res. Commun., 69, 970-978.
[Laing 1981] Laing, W.A.; Stitt, M.; Heldt, H.W. Control of CO2 fixation. Changes in the activity of ribulosephosphate kinase and fructose- and sedoheptulose-bisphosphatase in chloroplasts (1981), Biochim. Biophys. Acta, 637, 348-359.
[Nishizawa 1981] Nishizawa, A.N.; Buchanan, B.B. Enzyme regulation in C4 photosynthesis. Purification and properties of thioredoxin-linked fructose bisphosphatase and sedoheptulose bisphosphatase from corn leaves (1981), J. Biol. Chem., 256, 6119-6126.
[Wirtz 1982] Wirtz, W.; Stitt, M.; Heldt, H.W. Light activation of Calvin cycle enzymes as measured in pea leaves (1982), FEBS Lett., 142, 223-226.
[Ashton 1998] Ashton, A.R. Sedoheptulose-1,7-bisphosphate phosphatase activity of chloroplast fructose-1,6-bisphosphatase: identification of enzymes hydrolysing fructose-1,6-bisphosphate and sedoheptulose-1,7-bisphosphate in stromal extracts from chloroplasts of spinach (Spinacia oleracea) (1998), Aust. J. Plant Physiol., 25, 531-537.
[Hahn 1998] Hahn, D.; Kaltenbach, C.; Kuck, U. The calvin cycle enzyme sedoheptulose-1,7-bisphosphatase is encoded by a light-regulated gene in Chlamydomonas reinhardtii (1998), Plant Mol. Biol., 36, 929-934.
[Queiroz-Claret 1992] Queiroz-Claret, C.; Meunier, J.C. Action of ferrous ions on sedoheptulose bisphosphatase of spinach chloroplasts (1992), Phytochemistry, 31, 751-754.
[Schimkat 1990] Schimkat, D.; Heineke, D.; Heldt, H.W. Regulation of sedoheptulose-1,7-bisphosphatase by sedoheptulose-7-phosphate and glycerate, and of fructose-1,6-bisphosphatase by glycerate in spinach chloroplasts (1990), Planta, 181, 97-103.
[Dunford 1998a] Dunford, R.P.; Durrant, M.C.; Catley, M.A.; Dyer, T.A. Location of the redox-active cysteines in chloroplast sedoheptulose-1,7-bisphosphatase indicates that its allosteric regulation is similar but not identical to that of fructose-1,6-bisphosphatase (1998), Photosynth. Res., 58, 221-230.
[Willingham 1994] Willingham, N.M.; Lloyd, J.C.; Raines, C.A. Molecular cloning of the Arabidopsis thaliana sedoheptulose-1,7-bisphosphatase gene and expression studies in wheat and Arabidopsis thaliana (1994), Plant Mol. Biol., 26, 1191-1200.
[Raines 1992] Raines, C.A.; Lloyd, J.C.; Willingham, N.M.; Potts, S.; Dyer, T.A. cDNA and gene sequences of wheat chloroplast sedoheptulose-1,7-bisphosphatase reveal homology with fructose-1,6-bisphosphatases (1992), Eur. J. Biochem., 205, 1053-1059.
[Dunford 1998b] Dunford, R.P.; Catley, M.A.; Raines, C.A.; Lloyd, J.C.; Dyer, T.A. Purification of active chloroplast sedoheptulose-1,7-bisphosphatase expressed in Escherichia coli (1998), Protein Expr. Purif., 14, 139-145.
[Yoo 1995] Yoo, J.G.; Bowien, B. Analysis of the cbbF genes from Alcaligenes eutrophus that encodes fructose-1,6-/sedoheptulose-1,7-bisphosphatase (1995), Curr. Microbiol., 31, 55-61.
[Nakamura 2001] Nakamura, Y.; Tada, T.; Wada, K.; Kinoshita, T.; Tamoi, M.; Shigeoka, S.; Nishimura, K. Purification, crystallization and preliminary X-ray diffraction analysis of the fructose-1,6-/sedoheptulose-1,7-bisphosphatase of Synechococcus PCC 7942 (2001), Acta Crystallogr. Sect. D, 57, 454-456.
[Seuter 2002] Seuter, A.; Busch, M.; Hain, R. Overexpression of the potential herbicide target sedoheptulose-1,7-bisphosphatase from Spinacia oleracea in transgenic tobacco (2002), Mol. Breed., 9, 53-61.
[Miyagawa 2001] Miyagawa, Y.; Tamoi, M.; Shigeoka, S. Overexpression of a cyanobacterial fructose-1,6-/sedoheptulose-1,7-bisphosphatase in tobacco enhances photosynthesis and growth (2001), Nat. Biotechnol., 19, 965-969.
[Olcer 2001] Olcer, H.; Lloyd, J.C.; Raines, C.A. Photosynthetic capacity is differentially affected by reductions in sedoheptulose-1,7-bisphosphatase activity during leaf development in transgenic tobacco plants (2001), Plant Physiol., 125, 982-989.
[Anderson 2005] Anderson, L.E.; Gatla, N.; Carol, A.A. Enzyme co-localization in pea leaf chloroplasts: glyceraldehyde-3-P dehydrogenase, triose-P isomerase, aldolase and sedoheptulose bisphosphatase (2005), Photosynth. Res., 83, 317-328.
[Tamoi 2005] Tamoi, M.; Nagaoka, M.; Shigeoka, S. Immunological properties of sedoheptulose-1,7-bisphosphatase from Chlamydomonas sp. W80 (2005), Biosci. Biotechnol. Biochem., 69, 848-851.
[Tamoi 2006] Tamoi, M.; Nagaoka, M.; Miyagawa, Y.; Shigeoka, S. Contribution of fructose-1,6-bisphosphatase and sedoheptulose-1,7-bisphosphatase to the photosynthetic rate and carbon flow in the calvin cycle in transgenic plants (2006), Plant Cell Physiol., 47, 380-390.
[Lefebvre 2005] Lefebvre, S.; Lawson, T.; Zakhleniuk, O.V.; Lloyd, J.C.; Raines, C.A.; Fryer, M. Increased sedoheptulose-1,7-bisphosphatase activity in transgenic tobacco plants stimulates photosynthesis and growth from an early stage in development (2005), Plant Physiol., 138, 451-460.
[Feng 2007a] Feng, L.; Han, Y.; Liu, G.; An, B.; Yang, J.; Yang, G.; Li, Y.; Zhu, Y. Overexpression of sedoheptulose-1,7-bisphosphatase enhances photosynthesis and growth under salt stress in transgenic rice plants (2007), Funct. Plant Biol., 34, 822-834.
[Lawson 2006] Lawson, T.; Bryant, B.; Lefebvre, S.; Lloyd, J.C.; Raines, C.A. Decreased SBPase activity alters growth and development in transgenic tobacco plants (2006), Plant Cell Environ., 29, 48-58.
[Feng 2007b] Feng, L.; Wang, K.; Li, Y.; Tan, Y.; Kong, J.; Li, H.; Li, Y.; Zhu, Y. Overexpression of SBPase enhances photosynthesis against high temperature stress in transgenic rice plants (2007), Plant Cell Rep., 26, 1635-1646.
[Anderson 2008] Anderson, L.E.; Fadowole, D.; Reyes, B.A.; Carol, A.A. Distribution of thioredoxins f and m with respect to seven light-activated enzymes and three redox-insensitive proteins in pea leaf chloroplasts (2008), Plant Sci., 174, 432-445.
[Yabuta 2008] Yabuta, Y.; Tamoi, M.; Yamamoto, K.; Tomizawa, K.; Yokota, A.; Shigeoka, S. Molecular design of photosynthesis-elevated chloroplasts for mass accumulation of a foreign protein (2008), Plant Cell Physiol., 49, 375-385.
[Yan 2008] Yan, C.; Xu, X. Bifunctional enzyme FBPase/SBPase is essential for photoautotrophic growth in cyanobacterium Synechocystis sp. PCC 6803 (2008), Prog. Nat. Sci., 18, 149-153.
[Gruber 2009] Gruber, A.; Weber, T.; Bartulos, C.R.; Vugrinec, S.; Kroth, P.G. Intracellular distribution of the reductive and oxidative pentose phosphate pathways in two diatoms (2009), J. Basic Microbiol., 49, 58-72.
[Lawson 2008] Lawson, T.; Lefebvre, S.; Baker, N.R.; Morison, J.I.; Raines, C.A. Reductions in mesophyll and guard cell photosynthesis impact on the control of stomatal responses to light and CO2 (2008), J. Exp. Bot., 59, 3609-3619.
[Mano 2009] Mano, J.; Miyatake, F.; Hiraoka, E.; Tamoi, M. Evaluation of the toxicity of stress-related aldehydes to photosynthesis in chloroplasts (2009), Planta, 230, 639-648.
[Ji 2009] Ji, X.; Gai, Y.; Zheng, C.; Mu, Z. Comparative proteomic analysis provides new insights into mulberry dwarf responses in mulberry (Morus alba L.) (2009), Proteomics, 9, 5328-5339.
[Rosenthal 2011] Rosenthal, D.M.; Locke, A.M.; Khozaei, M.; Raines, C.A.; Long, S.P.; Ort, D.R. Over-expressing the C3 photosynthesis cycle enzyme Sedoheptulose-1-7 bisphosphatase improves photosynthetic carbon gain and yield under fully open air CO2 fumigation (FACE) (2011), BMC Plant Biol., 11, 123.
[Wang 2011] Wang, M.; Bi, H.; Liu, P.; Ai, X. Molecular cloning and expression analysis of the gene encoding sedoheptulose-1,7-bisphosphatase from Cucumis sativus (2011), Sci. Hortic., 129, 414-420.
[Tu 2013] Tu, Q.D.; Li, D.; Sun, Y.; Han, X.Y.; Yi, F.; Sha, Y.; Ren, Y.L.; Ding, M.W.; Feng, L.L.; Wan, J. Design and syntheses of novel N-((4-oxo-4H-chromen-3-yl)methylene)benzohydrazide as inhibitors of cyanobacterial fructose-1,6-/sedoheptulose-1,7-bisphosphatase (2013), Bioorg. Med. Chem., 21, 2826-2831.
[Feng 2014] Feng, L.; Sun, Y.; Deng, H.; Li, D.; Wan, J.; Wang, X.; Wang, W.; Liao, X.; Ren, Y.; Hu, X. Structural and biochemical characterization of fructose-1,6/sedoheptulose-1,7-bisphosphatase from the cyanobacterium Synechocystis strain 6803 (2014), FEBS J., 281, 916-926.
[Stolzenberger 2013] Stolzenberger, J.; Lindner, S.N.; Persicke, M.; Brautaset, T.; Wendisch, V.F. Characterization of fructose 1,6-bisphosphatase and sedoheptulose 1,7-bisphosphatase from the facultative ribulose monophosphate cycle methylotroph Bacillus methanolicus (2013), J. Bacteriol., 195, 5112-5122.
[Sun 2014] Sun, Y.; Zhang, R.; Li, D.; Feng, L.; Wu, D.; Feng, L.; Huang, P.; Ren, Y.; Feng, J.; Xiao, S.; Wan, J. Pharmacophore-based virtual screening and experimental validation of novel inhibitors against cyanobacterial fructose-1,6-/sedoheptulose-1,7-bisphosphatase (2014), J. Chem. Inf. Model., 54, 894-901.
[Fang 2012] Fang, L.; Lin, H.X.; Low, C.S.; Wu, M.H.; Chow, Y.; Lee, Y.K. Expression of the Chlamydomonas reinhardtii sedoheptulose-1,7-bisphosphatase in Dunaliella bardawil leads to enhanced photosynthesis and increased glycerol production (2012), Plant Biotechnol. J., 10, 1129-1135.
[Sun 2012] Sun, Y.; Liao, X.; Li, D.; Feng, L.; Li, J.; Wang, X.; Jin, J.; Yi, F.; Zhou, L.; Wan, J. Study on the interaction between cyanobacteria FBP/SBPase and metal ions (2012), Spectrochim. Acta A. Mol. Biomol. Spectrosc., 89, 337-344.
[Cotton 2015] Cotton, C.; Kabasakal, B.; Miah, N.; Murray, J. Structure of the dual-function fructose-1,6/sedoheptulose-1,7-bisphosphatase from Thermosynechococcus elongatus bound with sedoheptulose-7-phosphate (2015), Acta Crystallogr. Sect. F, 71, 1341-1345 .
[Ogawa 2015] Ogawa, T.; Tamoi, M.; Kimura, A.; Mine, A.; Sakuyama, H.; Yoshida, E.; Maruta, T.; Suzuki, K.; Ishikawa, T.; Shigeoka, S. Enhancement of photosynthetic capacity in Euglena gracilis by expression of cyanobacterial fructose-1,6-/sedoheptulose-1,7-bisphosphatase leads to increases in biomass and wax ester production (2015), Biotechnol. Biofuels, 8, 80 .
[Ding 2018] Ding, F.; Wang, M.; Zhang, S. Sedoheptulose-1,7-bisphosphatase is involved in methyl jasmonate- and dark-induced leaf senescence in tomato plants (2018), Int. J. Mol. Sci., 19, 3673 .
[De Porcellinis 2018] De Porcellinis, A.J.; Noergaard, H.; Brey, L.M.F.; Erstad, S.M.; Jones, P.R.; Heazlewood, J.L.; Sakuragi, Y. Overexpression of bifunctional fructose-1,6-bisphosphatase/sedoheptulose-1,7-bisphosphatase leads to enhanced photosynthesis and global reprogramming of carbon metabolism in Synechococcus sp. PCC 7002 (2018), Metab. Eng., 47, 170-183 .
[Simkin 2017] Simkin, A.J.; Lopez-Calcagno, P.E.; Davey, P.A.; Headland, L.R.; Lawson, T.; Timm, S.; Bauwe, H.; Raines, C.A. Simultaneous stimulation of sedoheptulose 1,7-bisphosphatase, fructose 1,6-bisphophate aldolase and the photorespiratory glycine decarboxylase-H protein increases CO2 assimilation, vegetative biomass and seed yield in Arabidopsis (2017), Plant Biotechnol. J., 15, 805-816 .
[Vira 2016] Vira, C.; Prakash, G.; Rathod, J.P.; Lali, A.M. Cloning, expression, and purification of Chlamydomonas reinhardtii CC-503 sedoheptulose 1,7-bisphosphatase in Escherichia coli (2016), Prep. Biochem. Biotechnol., 46, 810-814 .
[Ding 2016] Ding, F.; Wang, M.; Zhang, S.; Ai, X. Changes in SBPase activity influence photosynthetic capacity, growth, and tolerance to chilling stress in transgenic tomato plants (2016), Sci. Rep., 6, 32741 .
[Suzuki 2018] Suzuki, Y.; Wada, S.; Kondo, E.; Yamori, W.; Makino, A. Effects of co-overproduction of sedoheptulose-1,7-bisphosphatase and Rubisco on photosynthesis in rice (2018), Soil Sci. Plant Nutr., 65, 36-40 .